Reaction catalysed:
- Exonucleolytic cleavage in either 5'- to 3'- or 3'- to 5'-direction to yield nucleoside 5'-phosphates

- Limosilactobacillus reuteri subsp. reuteri (strain JCM 1112) (Lactobacillus reuteri): xseA (B2G849), xseB (B2G848)
- Listeria innocua serovar 6a (strain ATCC BAA-680 / CLIP 11262): xseA (Q92BZ3), xseB (Q92BZ2)
- Listeria monocytogenes serotype 4a (strain HCC23): xseB (B8DFW6)
- Listeria monocytogenes serotype 4b (strain CLIP80459): xseA (C1L2R7), xseB (C1L2R8)
- Listeria monocytogenes serotype 4b (strain F2365): xseA (Q71ZW1), xseB (Q71ZW0)
- Listeria monocytogenes serovar 1/2a (strain ATCC BAA-679 / EGD-e): xseA (Q8Y7C4), xseB (Q8Y7C3)
- Listeria welshimeri serovar 6b (strain ATCC 35897 / DSM 20650 / CCUG 15529 / CIP 8149 / NCTC 11857 / SLCC 5334 / V8): xseA (A0AIG2), xseB (A0AIG3)
- Lysinibacillus sphaericus (strain C3-41): xseA (B1HRX7), xseB (B1HRX6)
- Magnetococcus marinus (strain ATCC BAA-1437 / JCM 17883 / MC-1): xseB (A0L6H5)
- Mannheimia succiniciproducens (strain KCTC 0769BP / MBEL55E): xseB (Q65TP2)
- Maridesulfovibrio salexigens (strain ATCC 14822 / DSM 2638 / NCIMB 8403 / VKM B-1763) (Desulfovibrio salexigens): xseB (C6BYY0)
- Marinomonas sp. (strain MWYL1): xseB (A6VUE7)
- Mesoplasma florum (strain ATCC 33453 / NBRC 100688 / NCTC 11704 / L1) (Acholeplasma florum): xseA (Q6F1D5)
- Mesorhizobium japonicum (strain LMG 29417 / CECT 9101 / MAFF 303099) (Mesorhizobium loti (strain MAFF 303099)): xseA (Q987V3), xseB (Q985Y6)
- Methylococcus capsulatus (strain ATCC 33009 / NCIMB 11132 / Bath): xseB (Q60AM9)
- Moorella thermoacetica (strain ATCC 39073 / JCM 9320): xseA (Q2RIB5), xseB (Q2RIB6)
- Mycobacterium avium (strain 104): xseB (A0QC35)
- Mycobacterium bovis (strain ATCC BAA-935 / AF2122/97): xseA (P67448), xseB (P67457)
- Mycobacterium bovis (strain BCG / Pasteur 1173P2): xseA (A1KHP8), xseB (A1KHP7)
- Mycobacterium bovis (strain BCG / Tokyo 172 / ATCC 35737 / TMC 1019): xseA (C1AMA2), xseB (C1AMA1)
- Mycobacterium leprae (strain TN): xseA (Q9X783), xseB (Q9X784)
- Mycobacterium marinum (strain ATCC BAA-535 / M): xseB (B2HT44)
- Mycobacterium sp. (strain JLS): xseA (A3Q4N2)
- Mycobacterium sp. (strain KMS): xseA (A1UKL7)
- Mycobacterium sp. (strain MCS): xseA (Q1B4H2)
- Mycobacterium tuberculosis (strain ATCC 25177 / H37Ra): xseA (A5U1F5), xseB (A5U1F4)
- Mycobacterium tuberculosis (strain ATCC 25618 / H37Rv): xseA (P9WF31), xseB (P9WF29)
- Mycobacterium tuberculosis (strain CDC 1551 / Oshkosh): xseA (P9WF30), xseB (P9WF28)
- Mycolicibacterium paratuberculosis (strain ATCC BAA-968 / K-10) (Mycobacterium paratuberculosis): xseA (Q73WH4), xseB (Q73WH3)
- Mycoplasma mycoides subsp. mycoides SC (strain CCUG 32753 / NCTC 10114 / PG1): xseA (Q6MUD1)
- Natranaerobius thermophilus (strain ATCC BAA-1301 / DSM 18059 / JW/NM-WN-LF): xseA (B2A531)
- Nautilia profundicola (strain ATCC BAA-1463 / DSM 18972 / AmH): xseA (B9L5W5)
- Neisseria gonorrhoeae (strain ATCC 700825 / FA 1090): xseA (Q5F8V5), xseB (Q5F632)
- Neisseria meningitidis serogroup A / serotype 4A (strain DSM 15465 / Z2491): xseA (Q9JTY8), xseB (Q9JSM1)
- Neisseria meningitidis serogroup B (strain ATCC BAA-335 / MC58): xseA (Q9JYZ2), xseB (Q9K1A5)
- Neisseria meningitidis serogroup C / serotype 2a (strain ATCC 700532 / DSM 15464 / FAM18): xseA (A1KUI5), xseB (A1KRU1)
- Nitratidesulfovibrio vulgaris (strain ATCC 29579 / DSM 644 / CCUG 34227 / NCIMB 8303 / VKM B-1760 / Hildenborough) (Desulfovibrio vulgaris): xseB (Q72CD5)
- Nitratidesulfovibrio vulgaris (strain DP4) (Desulfovibrio vulgaris): xseB (A1VE71)
- Nitratiruptor sp. (strain SB155-2): xseA (A6Q232)
- Nitrobacter hamburgensis (strain DSM 10229 / NCIMB 13809 / X14): xseB (Q1QQ39)
- Nitrobacter winogradskyi (strain ATCC 25391 / DSM 10237 / CIP 104748 / NCIMB 11846 / Nb-255): xseB (Q3SUZ0)
- Nitrosomonas europaea (strain ATCC 19718 / CIP 103999 / KCTC 2705 / NBRC 14298): xseA (Q82VC2), xseB (Q82VD5)
- Nitrosomonas eutropha (strain DSM 101675 / C91 / Nm57): xseA (Q0AFX7)
- Nocardia farcinica (strain IFM 10152): xseA (Q5YQ92), xseB (Q5YQ91)
- Nocardioides sp. (strain ATCC BAA-499 / JS614): xseA (A1SFK7)
- Nostoc punctiforme (strain ATCC 29133 / PCC 73102): xseB (B2IWI8)
- Nostoc sp. (strain PCC 7120 / SAG 25.82 / UTEX 2576): xseA (Q8YW42), xseB (Q8YW43)
- Novosphingobium aromaticivorans (strain ATCC 700278 / DSM 12444 / CCUG 56034 / CIP 105152 / NBRC 16084 / F199): xseB (Q2G632)
- Oceanobacillus iheyensis (strain DSM 14371 / CIP 107618 / JCM 11309 / KCTC 3954 / HTE831): xseA (Q8EQ44), xseB (Q8EQ45)
- Oleidesulfovibrio alaskensis (strain ATCC BAA-1058 / DSM 17464 / G20) (Desulfovibrio alaskensis): xseB (Q30Z97)
- Paracoccus zeaxanthinifaciens: xseB (Q8L1H9)
- Parafrankia sp. (strain EAN1pec): xseA (A8L188)
- Paramagnetospirillum magneticum (strain ATCC 700264 / AMB-1) (Magnetospirillum magneticum): xseB (Q2W369)
- Parasynechococcus marenigrum (strain WH8102): xseA (Q7U490)
- Parvibaculum lavamentivorans (strain DS-1 / DSM 13023 / NCIMB 13966): xseA (A7HQR0)
- Pasteurella multocida (strain Pm70): xseA (Q9CP86), xseB (Q9CNA0)
- Pectobacterium atrosepticum (strain SCRI 1043 / ATCC BAA-672) (Erwinia carotovora subsp. atroseptica): xseA (Q6D286), xseB (Q6D842)
- Pectobacterium carotovorum subsp. carotovorum (strain PC1): xseA (C6DBG5), xseB (C6DB39)
- Pediococcus pentosaceus (strain ATCC 25745 / CCUG 21536 / LMG 10740 / 183-1w): xseA (Q03FZ4), xseB (Q03FZ3)
- Pelobacter propionicus (strain DSM 2379 / NBRC 103807 / OttBd1): xseB (A1ARP1)
- Pelotomaculum thermopropionicum (strain DSM 13744 / JCM 10971 / SI): xseB (A5D2Z3)
- Phenylobacterium zucineum (strain HLK1): xseB (B4RGV8)
- Photobacterium profundum (strain SS9): xseA (Q6LU33), xseB (Q6LU05)
- Photorhabdus laumondii subsp. laumondii (strain DSM 15139 / CIP 105565 / TT01) (Photorhabdus luminescens subsp. laumondii): xseA (Q7N3K2), xseB (Q7N0J8)
- Polaromonas naphthalenivorans (strain CJ2): xseB (A1VMD5)
- Polaromonas sp. (strain JS666 / ATCC BAA-500): xseB (Q12CR1)
- Proteus mirabilis (strain HI4320): xseA (B4EY61)
- Protochlamydia amoebophila (strain UWE25): xseB (Q6MDK5)
- Pseudoalteromonas atlantica (strain T6c / ATCC BAA-1087): xseA (Q15R61)
- Pseudoalteromonas translucida (strain TAC 125): xseA (Q3IHJ4), xseB (Q3II11)
- Pseudomonas aeruginosa (strain ATCC 15692 / DSM 22644 / CIP 104116 / JCM 14847 / LMG 12228 / 1C / PRS 101 / PAO1): xseA (Q9HXL8), xseB (Q9HWY5)
- Pseudomonas aeruginosa (strain LESB58): xseA (B7UXJ1), xseB (B7V7R6)
- Pseudomonas aeruginosa (strain UCBPP-PA14): xseA (Q02RT0), xseB (Q02SK9)
- Pseudomonas entomophila (strain DSM 28517 / CCUG 61470 / CECT 7985 / L48): xseA (Q1I5K4), xseB (Q1IFK9)
- Pseudomonas fluorescens (strain ATCC BAA-477 / NRRL B-23932 / Pf-5): xseA (Q4K6V9), xseB (Q4K5A7)
- Pseudomonas fluorescens (strain Pf0-1): xseA (Q3K7C5), xseB (Q3K662)
- Pseudomonas fluorescens (strain SBW25): xseA (C3K1K5), xseB (C3K2Q9)
- Pseudomonas paraeruginosa (strain DSM 24068 / PA7) (Pseudomonas aeruginosa (strain PA7)): xseB (A6V060)
- Pseudomonas putida (strain ATCC 47054 / DSM 6125 / CFBP 8728 / NCIMB 11950 / KT2440): xseA (Q88P26), xseB (Q88QG5)
- Pseudomonas putida (strain ATCC 700007 / DSM 6899 / JCM 31910 / BCRC 17059 / LMG 24140 / F1): xseB (A5VXX1)
- Pseudomonas putida (strain GB-1): xseB (B0KL81)
- Pseudomonas putida (strain W619): xseB (B1J3G6)
- Pseudomonas savastanoi pv. phaseolicola (strain 1448A / Race 6) (Pseudomonas syringae pv. phaseolicola (strain 1448A / Race 6)): xseA (Q48LY3)
- Pseudomonas syringae pv. syringae (strain B728a): xseA (Q4ZX12), xseB (Q4ZYU6)
- Pseudomonas syringae pv. tomato (strain ATCC BAA-871 / DC3000): xseA (Q886X9), xseB (Q889P9)
- Pseudothermotoga lettingae (strain ATCC BAA-301 / DSM 14385 / NBRC 107922 / TMO) (Thermotoga lettingae): xseA (A8F8T5)
- Psychromonas ingrahamii (strain DSM 17664 / CCUG 51855 / 37): xseB (A1SWW4)
- Ralstonia nicotianae (strain ATCC BAA-1114 / GMI1000) (Ralstonia solanacearum): xseA (Q8XWE7), xseB (Q8XX93)
- Ralstonia pickettii (strain 12J): xseB (B2U932)
- Rhizobium etli (strain ATCC 51251 / DSM 11541 / JCM 21823 / NBRC 15573 / CFN 42): xseA (Q2KDI7), xseB (Q2KBQ9)
- Rhizobium etli (strain CIAT 652): xseA (B3PYF6), xseB (B3PS72)
- Rhizobium johnstonii (strain DSM 114642 / LMG 32736 / 3841) (Rhizobium leguminosarum bv. viciae): xseA (Q1MMN0)
- Rhizobium leguminosarum bv. trifolii (strain WSM2304): xseA (B5ZYC6), xseB (B5ZS73)
- Rhizobium meliloti (strain 1021) (Ensifer meliloti) (Sinorhizobium meliloti): xseA (Q92SR7), xseB (Q92RI9)
- Rhizobium rhizogenes (strain K84 / ATCC BAA-868) (Agrobacterium radiobacter): xseB (B9JAL9)
- Rhodopirellula baltica (strain DSM 10527 / NCIMB 13988 / SH1): xseA (Q7UTZ9), xseB (Q7UWB5)
- Rhodopseudomonas palustris (strain ATCC BAA-98 / CGA009): xseB (Q6NB75)
- Rhodopseudomonas palustris (strain BisA53): xseB (Q07SR2)
- Rhodopseudomonas palustris (strain BisB5): xseB (Q130G8)
- Rhodopseudomonas palustris (strain HaA2): xseB (Q2IRL8)
- Rhodopseudomonas palustris (strain TIE-1): xseB (B3QFY8)
- Rhodospirillum centenum (strain ATCC 51521 / SW): xseA (B6IXD4)
- Rickettsia africae (strain ESF-5): xseA (C3PPC7), xseB (C3PN64)
- Rickettsia akari (strain Hartford): xseA (A8GPH1), xseB (A8GN45)
- Rickettsia bellii (strain OSU 85-389): xseA (A8GXS3), xseB (A8GWU6)
- Rickettsia bellii (strain RML369-C): xseA (Q1RK25), xseB (Q1RIG7)
- Rickettsia canadensis (strain McKiel): xseA (A8EZN6), xseB (A8EZ91)
- Rickettsia conorii (strain ATCC VR-613 / Malish 7): xseA (Q92GU6), xseB (Q92IE5)
- Rickettsia felis (strain ATCC VR-1525 / URRWXCal2) (Rickettsia azadi): xseA (Q4UMV4), xseB (Q4UM15)
- Rickettsia massiliae (strain Mtu5): xseB (A8F1C1)
- Rickettsia peacockii (strain Rustic): xseB (C4K2Q1)
- Rickettsia prowazekii (strain Madrid E): xseA (Q9ZCP8), xseB (Q9ZDH8)
- Rickettsia rickettsii (strain Iowa): xseB (B0BX65)
- Rickettsia rickettsii (strain Sheila Smith): xseB (A8GRQ8)
- Rickettsia typhi (strain ATCC VR-144 / Wilmington): xseA (Q68W63), xseB (Q68X23)
- Ruegeria pomeroyi (strain ATCC 700808 / DSM 15171 / DSS-3) (Silicibacter pomeroyi): xseA (Q5LTR9), xseB (Q5LX40)
- Ruegeria sp. (strain TM1040) (Silicibacter sp.): xseA (Q1GF88), xseB (Q1GCG2)
- Ruminiclostridium cellulolyticum (strain ATCC 35319 / DSM 5812 / JCM 6584 / H10) (Clostridium cellulolyticum): xseA (B8I3A9)
- Ruthia magnifica subsp. Calyptogena magnifica: xseA (A1AX20), xseB (A1AWD0)
- Salinibacter ruber (strain DSM 13855 / M31): xseA (Q2S4K5)
- Salmonella agona (strain SL483): xseA (B5F187), xseB (B5EXG5)
- Salmonella arizonae (strain ATCC BAA-731 / CDC346-86 / RSK2980): xseA (A9MHM3), xseB (A9MM40)
- Salmonella choleraesuis (strain SC-B67): xseB (Q57SE0)
- Salmonella dublin (strain CT_02021853): xseA (B5FR54), xseB (B5FKS9)
- Salmonella enteritidis PT4 (strain P125109): xseA (B5R571), xseB (B5QTH2)
- Salmonella gallinarum (strain 287/91 / NCTC 13346): xseA (B5RCY1), xseB (B5R6S5)
- Salmonella heidelberg (strain SL476): xseA (B4TD84), xseB (B4T8R5)
- Salmonella newport (strain SL254): xseA (B4T0N9), xseB (B4SWR6)
- Salmonella paratyphi A (strain AKU_12601): xseA (B5BAZ3), xseB (B5BDA8)
- Salmonella paratyphi A (strain ATCC 9150 / SARB42): xseA (Q5PI54), xseB (Q5PFR8)
- Salmonella paratyphi B (strain ATCC BAA-1250 / SPB7): xseA (A9N216), xseB (A9MX07)
- Salmonella paratyphi C (strain RKS4594): xseA (C0PYP2), xseB (C0Q7U9)
- Salmonella schwarzengrund (strain CVM19633): xseA (B4TR85), xseB (B4TMA4)
- Salmonella typhi: xseA (Q8Z4Q1), xseB (P67459)
- Salmonella typhimurium (strain LT2 / SGSC1412 / ATCC 700720): xseA (Q8ZN58), xseB (P67458)
- Serratia proteamaculans (strain 568): xseA (A8GHV3), xseB (A8GAP4)
- Shewanella amazonensis (strain ATCC BAA-1098 / SB2B): xseA (A1S858)
- Shewanella baltica (strain OS155 / ATCC BAA-1091): xseA (A3D6V4)
- Shewanella baltica (strain OS185): xseA (A6WQP2)
- Shewanella baltica (strain OS195): xseA (A9KWW8)
- Shewanella baltica (strain OS223): xseA (B8E9T2)
- Shewanella denitrificans (strain OS217 / ATCC BAA-1090 / DSM 15013): xseA (Q12PS2)
- Shewanella frigidimarina (strain NCIMB 400): xseA (Q085S6)
- Shewanella halifaxensis (strain HAW-EB4): xseA (B0TLJ2)
- Shewanella loihica (strain ATCC BAA-1088 / PV-4): xseA (A3QCG8)
- Shewanella oneidensis (strain ATCC 700550 / JCM 31522 / CIP 106686 / LMG 19005 / NCIMB 14063 / MR-1): xseA (Q8EC50)
- Shewanella pealeana (strain ATCC 700345 / ANG-SQ1): xseA (A8H252)
- Shewanella sediminis (strain HAW-EB3): xseA (A8FY06)
- Shewanella sp. (strain ANA-3): xseA (A0KUK0)
- Shewanella sp. (strain MR-4): xseA (Q0HKV4)
- Shewanella sp. (strain MR-7): xseA (Q0HX52)
- Shewanella woodyi (strain ATCC 51908 / MS32): xseA (B1KLB9)
- Shigella boydii serotype 18 (strain CDC 3083-94 / BS512): xseA (B2TXT4), xseB (B2U4M5)
- Shigella boydii serotype 4 (strain Sb227): xseA (Q31XY1), xseB (Q325H9)
- Shigella dysenteriae serotype 1 (strain Sd197): xseA (Q32D53), xseB (Q32JI0)
- Shigella flexneri: xseA (Q83QL0), xseB (P0A8H2)
- Shigella flexneri serotype 5b (strain 8401): xseA (Q0T210), xseB (Q0T7G7)
- Shigella sonnei (strain Ss046): xseA (Q3YZ43), xseB (Q3Z4Y7)
- Shouchella clausii (strain KSM-K16) (Alkalihalobacillus clausii): xseA (Q5WF60), xseB (Q5WF61)
- Sinorhizobium fredii (strain NBRC 101917 / NGR234): xseA (C3MCQ9)
- Sinorhizobium medicae (strain WSM419) (Ensifer medicae): xseA (A6UF86), xseB (A6U6S1)
- Sodalis glossinidius (strain morsitans): xseA (Q2NS50), xseB (Q2NV92)
- Solidesulfovibrio magneticus (strain ATCC 700980 / DSM 13731 / RS-1) (Desulfovibrio magneticus): xseB (C4XTC8)
- Staphylococcus aureus (strain COL): xseA (Q5HFP8), xseB (Q5HFP9)
- Staphylococcus aureus (strain JH1): xseA (A6U1Z5), xseB (A6U1Z4)
- Staphylococcus aureus (strain JH9): xseA (A5IT52), xseB (A5IT51)
- Staphylococcus aureus (strain MRSA252): xseA (Q6GGH5), xseB (Q6GGH6)
- Staphylococcus aureus (strain MSSA476): xseA (Q6G942), xseB (Q6G943)
- Staphylococcus aureus (strain MW2): xseA (P67451), xseB (P67462)
- Staphylococcus aureus (strain Mu3 / ATCC 700698): xseA (A7X2Q2), xseB (A7X2P9)
- Staphylococcus aureus (strain Mu50 / ATCC 700699): xseA (P67449), xseB (P67460)
- Staphylococcus aureus (strain N315): xseA (P67450), xseB (P67461)
- Staphylococcus aureus (strain NCTC 8325 / PS 47): xseA (Q2FY46), xseB (Q2FY47)
- Staphylococcus aureus (strain Newman): xseA (A6QH68)
- Staphylococcus aureus (strain USA300 / TCH1516): xseA (A8Z463), xseB (A8Z462)
- Staphylococcus aureus (strain USA300): xseA (Q2FGL0), xseB (Q2FGL1)
- Staphylococcus aureus (strain bovine RF122 / ET3-1): xseA (Q2YYB8), xseB (Q2YYB9)
- Staphylococcus carnosus (strain TM300): xseA (B9DNP9)
- Staphylococcus epidermidis (strain ATCC 12228 / FDA PCI 1200): xseA (Q8CP38), xseB (Q8CP39)
- Staphylococcus epidermidis (strain ATCC 35984 / DSM 28319 / BCRC 17069 / CCUG 31568 / BM 3577 / RP62A): xseA (Q5HP29), xseB (Q5HP30)
- Staphylococcus haemolyticus (strain JCSC1435): xseA (Q4L6M4), xseB (Q4L6M3)
- Staphylococcus saprophyticus subsp. saprophyticus (strain ATCC 15305 / DSM 20229 / NCIMB 8711 / NCTC 7292 / S-41): xseA (Q49XW8)
- Stenotrophomonas maltophilia (strain K279a): xseA (B2FN41), xseB (B2FP36)
- Stenotrophomonas maltophilia (strain R551-3): xseA (B4SQC8), xseB (B4SQZ7)
- Streptococcus agalactiae serotype III (strain NEM316): xseA (Q8E6M1), xseB (P67463)
- Streptococcus agalactiae serotype Ia (strain ATCC 27591 / A909 / CDC SS700): xseA (Q3K2M4), xseB (Q3K2M3)
- Streptococcus agalactiae serotype V (strain ATCC BAA-611 / 2603 V/R): xseA (Q8E166), xseB (P67464)
- Streptococcus equi subsp. equi (strain 4047): xseB (C0M7V3)
- Streptococcus equi subsp. zooepidemicus (strain H70): xseB (C0MD33)
- Streptococcus equi subsp. zooepidemicus (strain MGCS10565): xseA (B4U1W7), xseB (B4U1W8)
- Streptococcus gordonii (strain Challis / ATCC 35105 / BCRC 15272 / CH1 / DL1 / V288): xseA (A8AW35), xseB (A8AW36)
- Streptococcus mutans serotype c (strain ATCC 700610 / UA159): xseA (Q8DVB5), xseB (Q8DVB4)
- Streptococcus pneumoniae (strain 70585): xseA (C1C7H6), xseB (C1C7H5)
- Streptococcus pneumoniae (strain ATCC 700669 / Spain 23F-1): xseA (B8ZQ76), xseB (B8ZQ75)
- Streptococcus pneumoniae (strain ATCC BAA-255 / R6): xseA (Q8DPM9), xseB (P67466)
- Streptococcus pneumoniae (strain CGSP14): xseB (B2IPS4)
- Streptococcus pneumoniae (strain Hungary19A-6): xseA (B1IC09), xseB (B1IC08)
- Streptococcus pneumoniae (strain JJA): xseA (C1CEH0), xseB (C1CEG9)
- Streptococcus pneumoniae (strain P1031): xseA (C1CKV3), xseB (C1CKV2)
- Streptococcus pneumoniae (strain Taiwan19F-14): xseA (C1CR91), xseB (C1CR92)
- Streptococcus pneumoniae serotype 19F (strain G54): xseA (B5E4U5), xseB (B5E4U4)
- Streptococcus pneumoniae serotype 2 (strain D39 / NCTC 7466): xseA (Q04KB0), xseB (Q04KB1)
- Streptococcus pneumoniae serotype 4 (strain ATCC BAA-334 / TIGR4): xseA (Q97QJ8), xseB (P67465)
- Streptococcus pyogenes serotype M1: xseA (P67452), xseB (P67467)
- Streptococcus pyogenes serotype M12 (strain MGAS2096): xseB (Q1JAV6)
- Streptococcus pyogenes serotype M12 (strain MGAS9429): xseB (Q1JL06)
- Streptococcus pyogenes serotype M18 (strain MGAS8232): xseA (Q8P075), xseB (P67469)
- Streptococcus pyogenes serotype M2 (strain MGAS10270): xseB (Q1JG31)
- Streptococcus pyogenes serotype M28 (strain MGAS6180): xseB (Q48SM9)
- Streptococcus pyogenes serotype M3 (strain ATCC BAA-595 / MGAS315): xseA (P0DH50), xseB (P0DH52)
- Streptococcus pyogenes serotype M3 (strain SSI-1): xseA (P0DH51), xseB (P0DH53)
- Streptococcus pyogenes serotype M4 (strain MGAS10750): xseB (Q1J5U7)
- Streptococcus pyogenes serotype M49 (strain NZ131): xseA (B5XM83), xseB (B5XM82)
- Streptococcus pyogenes serotype M5 (strain Manfredo): xseA (A2RDN0), xseB (A2RDN1)
- Streptococcus pyogenes serotype M6 (strain ATCC BAA-946 / MGAS10394): xseA (Q5XB25), xseB (Q5XB26)
- Streptococcus sanguinis (strain SK36): xseA (A3CLQ7), xseB (A3CLQ8)
- Streptococcus suis (strain 05ZYH33): xseB (A4VWY2)
- Streptococcus suis (strain 98HAH33): xseB (A4W384)
- Streptococcus thermophilus (strain ATCC BAA-250 / LMG 18311): xseA (Q5M3Z1), xseB (Q5M3Z2)
- Streptococcus thermophilus (strain ATCC BAA-491 / LMD-9): xseA (Q03K98), xseB (Q03K99)
- Streptococcus thermophilus (strain CNRZ 1066): xseA (Q5LZD9), xseB (Q5LZE0)
- Streptococcus uberis (strain ATCC BAA-854 / 0140J): xseA (B9DUT9), xseB (B9DUT8)
- Streptomyces avermitilis (strain ATCC 31267 / DSM 46492 / JCM 5070 / NBRC 14893 / NCIMB 12804 / NRRL 8165 / MA-4680): xseA (Q82IE7), xseB (Q82IE6)
- Streptomyces coelicolor (strain ATCC BAA-471 / A3(2) / M145): xseA (Q9FBM3), xseB (Q9FBM4)
- Streptomyces griseus subsp. griseus (strain JCM 4626 / CBS 651.72 / NBRC 13350 / KCC S-0626 / ISP 5235): xseA (B1W2D9)
- Stutzerimonas stutzeri (strain A1501) (Pseudomonas stutzeri): xseA (A4VNV0)
- Sulfurimonas denitrificans (strain ATCC 33889 / DSM 1251) (Thiomicrospira denitrificans (strain ATCC 33889 / DSM 1251)): xseA (Q30SS1)
- Symbiobacterium thermophilum (strain DSM 24528 / JCM 14929 / IAM 14863 / T): xseB (Q67NB3)
- Synechococcus elongatus (strain ATCC 33912 / PCC 7942 / FACHB-805) (Anacystis nidulans R2): xseB (Q31R15)
- Synechococcus sp. (strain ATCC 27144 / PCC 6301 / SAUG 1402/1) (Anacystis nidulans): xseB (Q5N384)
- Synechococcus sp. (strain CC9311): xseA (Q0I748)
- Synechococcus sp. (strain CC9605): xseA (Q3AH76)
- Synechococcus sp. (strain CC9902): xseA (Q3AZZ0)
- Synechococcus sp. (strain JA-2-3B'a(2-13)) (Cyanobacteria bacterium Yellowstone B-Prime): xseB (Q2JQ26)
- Synechococcus sp. (strain JA-3-3Ab) (Cyanobacteria bacterium Yellowstone A-Prime): xseB (Q2JT83)
- Syntrophobacter fumaroxidans (strain DSM 10017 / MPOB): xseB (A0LI55)
- Syntrophomonas wolfei subsp. wolfei (strain DSM 2245B / Goettingen): xseA (Q0AZF4), xseB (Q0AZF3)
- Syntrophotalea carbinolica (strain DSM 2380 / NBRC 103641 / GraBd1) (Pelobacter carbinolicus): xseA (Q3A3Z3)
- Syntrophus aciditrophicus (strain SB): xseB (Q2LUA0)
- Thermoanaerobacter pseudethanolicus (strain ATCC 33223 / 39E) (Clostridium thermohydrosulfuricum): xseA (B0K9E1), xseB (B0K9E2)
- Thermoanaerobacter sp. (strain X514): xseA (B0K0U8), xseB (B0K0U9)
- Thermobifida fusca (strain YX): xseA (Q47SR1)
- Thermotoga maritima (strain ATCC 43589 / DSM 3109 / JCM 10099 / NBRC 100826 / MSB8): xseA (Q9X289), xseB (Q9X290)
- Thermotoga neapolitana (strain ATCC 49049 / DSM 4359 / NBRC 107923 / NS-E): xseB (B9K852)
- Thermotoga petrophila (strain ATCC BAA-488 / DSM 13995 / JCM 10881 / RKU-1): xseA (A5ILK0), xseB (A5ILK1)
- Thermotoga sp. (strain RQ2): xseA (B1LAQ5)
- Thioalkalivibrio sulfidiphilus (strain HL-EbGR7): xseA (B8GP32), xseB (B8GN64)
- Thiobacillus denitrificans (strain ATCC 25259 / T1): xseA (Q3SIR1)
- Tolumonas auensis (strain DSM 9187 / NBRC 110442 / TA 4): xseA (C4L8C6), xseB (C4LAC2)
- Trichlorobacter lovleyi (strain ATCC BAA-1151 / DSM 17278 / SZ) (Geobacter lovleyi): xseB (B3E479)
- Trichormus variabilis (strain ATCC 29413 / PCC 7937) (Anabaena variabilis): xseB (Q3MGJ7)
- Tropheryma whipplei (strain TW08/27) (Whipple's bacillus): xseA (Q83HE6)
- Tropheryma whipplei (strain Twist) (Whipple's bacillus): xseA (Q83FR7)
- Vesicomyosocius okutanii subsp. Calyptogena okutanii (strain HA): xseA (A5CW49), xseB (A5CWU5)
- Vibrio atlanticus (strain LGP32) (Vibrio splendidus (strain Mel32)): xseB (B7VJ99)
- Vibrio campbellii (strain ATCC BAA-1116): xseA (A7MU31), xseB (A7MYC1)
- Vibrio cholerae serotype O1 (strain ATCC 39315 / El Tor Inaba N16961): xseA (Q9KTW4), xseB (Q9KTL1)
- Vibrio cholerae serotype O1 (strain ATCC 39541 / Classical Ogawa 395 / O395): xseA (A5F3E9), xseB (A5F333)
- Vibrio cholerae serotype O1 (strain M66-2): xseA (C3LT19), xseB (C3LTE1)
- Vibrio parahaemolyticus serotype O3:K6 (strain RIMD 2210633): xseA (Q87S09), xseB (Q87RT8)
- Vibrio vulnificus (strain CMCP6): xseA (Q8DF05), xseB (Q8DFA5)
- Vibrio vulnificus (strain YJ016): xseA (Q7MNE3), xseB (Q7MN47)
- Xanthomonas campestris pv. campestris (strain 8004): xseA (Q4UVP8), xseB (Q4UWI8)
- Xanthomonas campestris pv. campestris (strain ATCC 33913 / DSM 3586 / NCPPB 528 / LMG 568 / P 25): xseA (Q8P8D9), xseB (Q8P7L2)
- Xanthomonas campestris pv. campestris (strain B100): xseA (B0RRZ3), xseB (B0RR28)
- Xanthomonas citri pv. citri (strain 306): xseA (Q8PJW7), xseB (Q8PIY4)
- Xanthomonas euvesicatoria pv. vesicatoria (strain 85-10) (Xanthomonas campestris pv. vesicatoria): xseA (Q3BSC5), xseB (Q3BRG7)
- Xanthomonas oryzae pv. oryzae (strain KACC10331 / KXO85): xseA (Q5GZ80), xseB (Q5GXL9)
- Xanthomonas oryzae pv. oryzae (strain MAFF 311018): xseA (Q2P290), xseB (Q2P0Q1)
- Xanthomonas oryzae pv. oryzae (strain PXO99A): xseA (B2SHP3), xseB (B2SWE7)
- Xylella fastidiosa (strain 9a5c): xseA (Q9PFC3), xseB (Q9PFJ7)
- Xylella fastidiosa (strain M12): xseB (B0U3Y1)
- Xylella fastidiosa (strain M23): xseA (B2I9F0), xseB (B2I7B1)
- Xylella fastidiosa (strain Temecula1 / ATCC 700964): xseA (Q87AC5), xseB (Q87BE3)
- Yersinia enterocolitica serotype O:8 / biotype 1B (strain NCTC 13174 / 8081): xseA (A1JKT0), xseB (A1JNR4)
- Yersinia pestis: xseA (Q8ZCU2), xseB (Q8ZC47)
- Yersinia pestis (strain Pestoides F): xseA (A4TMT0)
- Yersinia pestis bv. Antiqua (strain Angola): xseA (A9R7Z4), xseB (A9QZS1)
- Yersinia pestis bv. Antiqua (strain Antiqua): xseA (Q1C5J4)
- Yersinia pestis bv. Antiqua (strain Nepal516): xseA (Q1CK84)
- Yersinia pseudotuberculosis serotype I (strain IP32953): xseA (Q668A6), xseB (Q66DV2)
- Yersinia pseudotuberculosis serotype IB (strain PB1/+): xseA (B2K9P2), xseB (B2K6T9)
- Yersinia pseudotuberculosis serotype O:1b (strain IP 31758): xseA (A7FFZ6), xseB (A7FLE2)
- Yersinia pseudotuberculosis serotype O:3 (strain YPIII): xseA (B1JSA8), xseB (B1JID6)
- Zymomonas mobilis subsp. mobilis (strain ATCC 31821 / ZM4 / CP4): xseA (Q9FDL4), xseB (Q9RME6)

This is EC 3.1.11.6, exodeoxyribonuclease VII.
Other names: E.coli exonuclease VII; exonuclease VII
Class: Hydrolases (EC 3.-.-.-) > Acting on ester bonds (EC 3.1.-.-) > Exodeoxyribonucleases producing 5'-phosphomonoesters (EC 3.1.11.-)
Comments:
- Preference for single-stranded DNA.
- Similar enzyme: Micrococcus luteus exonuclease. (part 2 of 2)
